One subsystem of Zymomonas mobilis ZM4 (BioModels BIOMD0000001088), a genome-scale metabolic model of Zymomonas mobilis: 6 reactions and 2 genes.
The model assigns no subsystems; reactions are grouped by the KEGG pathway of their KEGG reaction, so a group may be only a fragment of its pathway.

1. carboxymethylenebutenolidase, EC 3.1.1.45
   H2O;Water + trans-4-Carboxymethylenebut-2-en-4-olide => 2-Maleylacetate; 4-Oxohex-2-enedioate; Maleylacetate  (cytoplasm)
   Genes: Q5NMT5 or Q5NKZ4

2. carboxymethylenebutenolidase, EC 3.1.1.45
   H2O;Water + 2,5-Dichloro-carboxymethylenebut-2-en-4-olide => 2,5-Dichloro-4-oxohex-2-enedioate  (cytoplasm)
   Genes: Q5NMT5 or Q5NKZ4

3. carboxymethylenebutenolidase, EC 3.1.1.45
   H2O;Water + Protoanemonin; 4-Methylenebut-2-en-4-olide; cis-4-Methylenebut-2-en-4-olide => cis-Acetylacrylate  (cytoplasm)
   Genes: Q5NMT5 or Q5NKZ4

4. carboxymethylenebutenolidase, EC 3.1.1.45
   H2O;Water + cis-4-Carboxymethylenebut-2-en-4-olide; 4-Carboxymethylenebut-2-en-4-olide => 2-Maleylacetate; 4-Oxohex-2-enedioate; Maleylacetate  (cytoplasm)
   Genes: Q5NMT5 or Q5NKZ4

5. carboxymethylenebutenolidase, EC 3.1.1.45
   H2O;Water + cis-2-Chloro-4-carboxymethylenebut-2-en-1,4-olide; cis-2-Chlorodienelactone; cis-4-Carboxymethylene-2-chlorobut-2-en-4-olide => 2-Chloromaleylacetate  (cytoplasm)
   Genes: Q5NMT5 or Q5NKZ4

6. carboxymethylenebutenolidase, EC 3.1.1.45
   H2O;Water + 2,3,5-Trichlorodienelactone => 2,3,5-Trichloromaleylacetate  (cytoplasm)
   Genes: Q5NMT5 or Q5NKZ4

Genes: Q5NMT5, Q5NKZ4

Subsystem: Chlorocyclohexane and chlorobenzene degradation